A glycan

[Properties]
* Mass: 802.7 (Ser/Thr)
* Composition: (Gal)1 (GlcNAc)1 (LFuc)1 (Neu5Ac)1 (Ser/Thr)1

[Reactions]
* CMP-N-acetylneuraminate + G13054 <=> CMP + G10982 (R09298, EC 2.4.3.1)

[Classification]
* Glycan epitopes [br08111.html]

This glycan is (Gal)1 (GlcNAc)1 (LFuc)1 (Neu5Ac)1 (Ser/Thr)1.
KEGG glycan G10982

[Cross-references]
* CCSD
* :
* 27499
* 28316
* 35852
* 46458
* 47938
* 50575
* GlyTouCan:
* G70593HA
* JCGGDB:
* JCGG-STR023144
